Vitamin B6 metabolism (SABIO-RK pathway)

1. Phosphate + Pyridoxamine <-> H2O + Pyridoxamine phosphate
   pyridoxal phosphatase (EC 3.1.3.74): Homo sapiens
2. Pyruvate + Pyridoxamine <-> L-Alanine + Pyridoxal
   pyridoxamine---pyruvate transaminase (EC 2.6.1.30): Rhizobium loti ppaT (Q988B8)
3. Oxaloacetate + Pyridoxamine <-> L-Aspartate + Pyridoxal
   pyridoxamine---oxaloacetate transaminase (EC 2.6.1.31): Escherichia coli; Oryctolagus cuniculus; Sus scrofa
4. 2-Oxoglutarate + Pyridoxamine <-> D-Glutamate + Pyridoxal
   pyridoxamine---oxaloacetate transaminase (EC 2.6.1.31): Sus scrofa
5. H2O + O2 + Pyridoxamine <-> NH3 + H2O2 + Pyridoxal
6. ATP + Pyridoxamine <-> ADP + Pyridoxamine phosphate
7. H2O + O-Phospho-4-hydroxy-L-threonine <-> Phosphate + 4-Hydroxy-L-threonine
8. NAD+ + O-Phospho-4-hydroxy-L-threonine <-> NADH + H+ + 2-Amino-3-oxo-4-phosphonooxybutyrate
9. 2-Oxoglutarate + O-Phospho-4-hydroxy-L-threonine <-> L-Glutamate + 2-Oxo-3-hydroxy-4-phosphobutanoate
   phosphoserine transaminase (EC 2.6.1.52): Escherichia coli serC (P23721)
   cofactors: Pyridoxal phosphate
10. NAD+ + O-Phospho-4-hydroxy-L-threonine <-> NADH + H+ + CO2 + 3-Amino-2-oxopropyl phosphate
11. Pyridoxamine phosphate + 2-Oxoglutarate <-> Pyridoxal phosphate + D-Glutamate
12. Acceptor + Isopyridoxal <-> Reduced acceptor + 5-Pyridoxolactone
13. Glycolaldehyde <-> Pyridoxine
14. 3-Hydroxy-4-hydroxymethyl-2-methylpyridine-5-carboxylate <-> H2O + 5-Pyridoxolactone
15. H+ + NADPH + O2 + 3-Hydroxy-4-hydroxymethyl-2-methylpyridine-5-carboxylate <-> NADP+ + 2-(Hydroxymethyl)-3-(acetamidomethylene)succinate
16. Pyruvate + Pyridoxamine phosphate <-> Pyridoxal phosphate + D-Alanine
   pyridoxamine---pyruvate transaminase (EC 2.6.1.30): Rhizobium loti ppaT (Q988B8)
   pyridoxamine-phosphate transaminase (EC 2.6.1.54): Treponema denticola
17. NAD+ + H2O + D-Erythrose 4-phosphate <-> NADH + H+ + 4-Phospho-D-erythronate
   erythrose-4-phosphate dehydrogenase (EC 1.2.1.72): Escherichia coli epd (P0A9B6); Geobacillus stearothermophilus gap (P00362)
18. NADH + H+ + 3-Hydroxy-2-methylpyridine-4,5-dicarboxylate <-> NAD+ + H2O + 2-Methyl-3-hydroxy-5-formylpyridine-4-carboxylate
   With NAD(+) or NADP(+) as acceptor (EC 1.1.1): Pseudomonas sp.
   inhibitors (-): 4-Deoxy-Isopyridoxal; Pyridoxal; Pyridoxal phosphate; Salicylaldehyde
19. 3-Hydroxy-2-methylpyridine-4,5-dicarboxylate <-> CO2 + 3-Hydroxy-2-methylpyridine-5-carboxylate
20. NADH + H+ + O2 + 5-Hydroxynicotinic acid <-> NAD+ + 2-(Acetamido)succinate
   3-hydroxy-2-methylpyridinecarboxylate dioxygenase (EC 1.14.13.242): Pseudomonas sp. O08453
   activators (+): 8-CN-FAD; 8-Cl-FAD; 8-NH2-FAD; 8-OCH3-FAD; FAD
21. 1-Deoxy-D-xylulose 5-phosphate + 3-Amino-2-oxopropyl phosphate <-> Phosphate + 2 H2O + Pyridoxine phosphate
22. H2O + O2 + Pyridoxamine phosphate <-> NH3 + Pyridoxal phosphate + H2O2
   pyridoxal 5'-phosphate synthase (EC 1.4.3.5): Escherichia coli pdxH (P0AFI7); Homo sapiens PNPO (Q9NVS9)
   inhibitors (-): 4-Deoxypyridoxine 5'-phosphate
   cofactors: Riboflavin-5-phosphate
23. NAD+ + Pyridoxal <-> NADH + H+ + 4-Pyridoxolactone
24. H2O + O2 + Pyridoxal <-> O2.- + 4-Pyridoxate
   aldehyde oxidase (EC 1.2.3.1): Homo sapiens AOX1 (Q06278)
25. ATP + Pyridoxal <-> ADP + Pyridoxal phosphate
   pyridoxal kinase (EC 2.7.1.35): Bacillus subtilis pdxK (P39610); Dictyostelium discoideum pykA (Q55EK9); Homo sapiens PDXK (O00764)
   activators (+): K+; Na+
   cofactors: Zn2+
26. 2-Amino-3-oxo-4-phosphonooxybutyrate <-> CO2 + 3-Amino-2-oxopropyl phosphate
27. H2O + Pyridoxal phosphate <-> Phosphate + Pyridoxal
   pyridoxal phosphatase (EC 3.1.3.74): Homo sapiens PHOSPHO2 (Q8TCD6), PDXP (Q96GD0)
   activators (+): Mg2+
   cofactors: Mg2+
28. NADP+ + Pyridoxine <-> H+ + NADPH + Pyridoxal
   pyridoxine 4-dehydrogenase (EC 1.1.1.65): Schizosaccharomyces pombe plr1 (O14295)
29. O2 + Pyridoxine <-> H2O2 + Pyridoxal
30. Phosphate + Pyridoxine <-> H2O + Pyridoxine phosphate
   pyridoxal phosphatase (EC 3.1.3.74): Homo sapiens PDXP (Q96GD0)
   activators (+): Mg2+
   inhibitors (-): 4-Aminobenzylphosphonate; 4-Nitrophenyl phosphate; Ethylenediaminetetraacetic acid; Phosphate; Pyridoxal; Pyridoxamine phosphate; Zn2+
31. O2 + Pyridoxine <-> H2O2 + Isopyridoxal
32. Pyridoxine <-> 1-Deoxy-D-xylulose + 4-Hydroxy-L-threonine
33. ATP + Pyridoxine <-> ADP + Pyridoxine phosphate
   pyridoxal kinase (EC 2.7.1.35): Homo sapiens PDXK (O00764)
   cofactors: Zn2+
34. 2 H2O + 2-(Hydroxymethyl)-3-(acetamidomethylene)succinate <-> CO2 + NH3 + Acetate + 2-(Hydroxymethyl)-4-oxobutanoate
35. NAD+ + 4-Phospho-D-erythronate <-> NADH + H+ + 2-Oxo-3-hydroxy-4-phosphobutanoate
36. NADH + H+ + O2 + 3-Hydroxy-2-methylpyridine-5-carboxylate <-> NAD+ + 2-(Acetamidomethylene)succinate
   3-hydroxy-2-methylpyridinecarboxylate dioxygenase (EC 1.14.13.242): Pseudomonas sp. O08453
   activators (+): 8-CN-FAD; 8-Cl-FAD; 8-NH2-FAD; 8-OCH3-FAD; FAD
37. H+ + NADPH + O2 + 3-Hydroxy-2-methylpyridine-5-carboxylate <-> NADP+ + 2-(Acetamidomethylene)succinate
38. O2 + Pyridoxine phosphate <-> Pyridoxal phosphate + H2O2
   pyridoxal 5'-phosphate synthase (EC 1.4.3.5): Escherichia coli pdxH (P0AFI7); Homo sapiens PNPO (Q9NVS9)
   inhibitors (-): 4-Deoxypyridoxine 5'-phosphate
   cofactors: Riboflavin-5-phosphate
39. H2O + 4-Pyridoxolactone <-> 4-Pyridoxate
40. NAD+ + 4-Pyridoxate <-> NADH + H+ + 2-Methyl-3-hydroxy-5-formylpyridine-4-carboxylate
   With NAD(+) or NADP(+) as acceptor (EC 1.1.1): Pseudomonas sp.
41. 2 H2O + 2-(Acetamidomethylene)succinate <-> CO2 + NH3 + Acetate + Succinate semialdehyde